EC 3.2.1.26: beta-fructofuranosidase (BRENDA) (part 19 of 22)
Reaction: raffinose + H2O = beta-D-fructofuranose + 6-O alpha-D-galactopyranosyl-alpha-D-glucopyranose

Stability:
- addition of up to 200 mM NaCl or 50 mM sucrose does not significantly alter INV1p stability; Uromyces viciae-fabae [Voegele 2006]
- enzyme activity almost constant within investigated time range of 250 min at room temperature; Helianthus tuberosus [Szarka 2008]
- enzyme embedded within a polyacrylamide gel and freeze dried retains only 25% of their original activity; Solanum lycopersicum [Nakagawa 1975]
- enzyme ionically immobilized on the polyethyleneco-vinyl alcohol hollow fiber, for both repeated and continous usages, the activity falls to ca. 60% of the initial activity in the early stage and after that almost keeps the value; Cyberlindnera jadinii [Shiomi 1988b]
- freezing in 3 M glycerol for 10 days reduces avctivity to 47%, freezing in 3 M glycine causes only 16-19% loss of invertase activity; Saccharomyces cerevisiae [Babczinski 1980]
- half-life in response to chymotrypsin attack: 315 min; Saccharum officinarum [Hussain 2009]
- half-life of the enzyme immobilized by the ionic bond on bead DEAHP-cellulose: 215 days; Saccharomyces cerevisiae [Hradil 1981b]
- high pressure processing at 50°C/600 MPa for 30 min disrupts the secondary structure and tertiary structure of purified soluble acid invertase, but no aggregation of purified soluble acid invertase is observed after high pressure processing; Mangifera indica [Li 2017a]
- operational stability of immobilized invertase: 40% of the initial activity remaining after 45 cycles of 1 min duration, producing 90.6 mg sucrose within 45 min by 2.5 mg immobilized enzyme; Zymomonas mobilis [Chaouachi 2008]
- pectin exhibits a concentration-dependent protection for purified acid invertase against high pressure processing at 50°C/600 MPa for 30 min; Mangifera indica [Li 2017a]
- polyol activated enzyme is stable up to 72 hours; Cyberlindnera jadinii [Gangadhara 2008]
- recovery of isoenzyme AIV II activity in purification is less than that of isoenzyme AIV II due to its lower stability; Pyrus pyrifolia [Hashizume 2003]
- stable to repeated freezing and thawing; Raphanus sativus [Faye 1981]
- the deglycosylated enzyme is more sensitive than the native enzyme to proteases such as pronase E and subtilisin. The deglycosylated enzyme is more sensitive at pH 4 to 7 and 40°C to 50°C; Aureobasidium sp. [Hayashi 1992]
- the enzyme can be significantly inactivated by high pressure processing with pressure (50-600 MPa) at 45°C and 50°C, and be activated by high pressure processing (50-400 MPa) at 40°C. The secondary structure of the enzyme is not sensitive to high pressure processing, and its tertiary structure is modified by high pressure processing. High pressure processing at 400 MPa/50°C for 2.5 min induces dissociation of the enzyme, and high pressure processing at 600 MPa/50°C for 30 min results aggregation and fibril formation of the enzyme; Mangifera indica [Li 2018]
- the invertase is completely split by treatment with endo-beta-N-acetylglucosaminidase H from Streptomyces griseus. The proteinaceous split product is still active and has a MW of 12000 Da; Saccharomyces cerevisiae [Babczinski 1980]

Storage:
- -20°C or at room temperature, 1 mM NaN3, very little loss of activity after 6 days; Saccharomyces cerevisiae [Babczinski 1980]
- -20°C, 4°C, or 20°C, in culture filtrate, several days, remains stable; Uromyces viciae-fabae [Voegele 2006]
- 37°C, pH 7.0, 30 days, the enzyme remains stable; uncultured bacterium [Du 2013]
- 4°C, 4 weeks, stable; Cicer arietinum [Asthir 1997]
- 4°C, 50% glycerol, stable for several days; Daucus carota [Lee 1996]
- 4°C, pH 4.5, 30 days, the enzyme remains stable; uncultured bacterium [Du 2013]
- 4°C, sodium acetate buffer, pH 4.7, about 35% loss of activity of enzyme form S, about 15% loss of activity of enzyme form F; Cyberlindnera jadinii [Belcarz 2002b]
- 5°C, 0.1 M phosphate buffer, pH 5.0-6.0, the free enzyme loses all activity within 15 days. The immobilized enzyme shows no loss of activity up to 10 days, the adsorbed enzyme loses 50% of its activity in 30 days, the covalently bound enzyme loses 25% activity in 30 days; Saccharomyces cerevisiae [Sanjay 2005]
- below 0°C, lyophilized enzyme, stable for at least 1 year, extracellular enzyme; Saccharomyces cerevisiae [Goldstein 1975]
- frozen in solution, pH 4.5-5.0, stable for a few months, extracellular enzyme; Saccharomyces cerevisiae [Goldstein 1975]
- frozen, pH 7.0-7.5, stable for a few months; Saccharomyces cerevisiae [Goldstein 1975]
- refrigerated, stable for 4 weeks; Avena sativa [Pressey 1980]
- the enzyme activity oscillates during long-term storage at 10°C and 20°C in the dark at controlled humidity, overview; Allium cepa [Benkeblia 2004]

Oxidation stability:
- the enzyme loses some activity after photooxidation in presence of methylene blue, more loss of activity when the air is bubbled through the reaction mixture; Cicer arietinum [Asthir 1997]

Organic solvents:
- with sorbitol no significant increase in alpha-helical content of invertase with 20% sorbitol at optimal conditions, under pre-incubation at 80 degrees Celsius for 20 min 30% concentration increases alpha-helical content from 2-5%, at pH 9 increases of alpha-helical content from 3-6% and tertiary structure is conserved under both conditions, increase of thermal denaturation temperature from 75 to 77, 79, 81, and 82 degrees Celsius with 10, 20, 30, 40% sorbitol, respectively, and from 70 to 72 and 73 degrees Celsius with 30 and 40% sorbitol, respectively, at pH 9, stability increase due to hydration; Cyberlindnera jadinii [Gangadhara 2008]
- xylitol with no significant increase in alpha-helical content of invertase with 25% xylitol at optimal conditions, under pre-incubation at 80 degrees Celsius for 20 min 30% concentration increases alpha-helical content from 2-6%, at pH 9 increases of alpha-helical content from 3-7% and tertiary structure is conserved under both conditions, increase of thermal denaturation temperature from 75 to 79, 82, and 84 degrees Celsius with 10, 20, and 30-40% xylitol and from 70 to 73, 75, 77 degrees Celsius with 20, 30, 40% xylitol at pH 9, stability increase due to hydration; Cyberlindnera jadinii [Gangadhara 2008]
- Glycerol (addition of up to 20% glycerol does not significantly alter INV1p stability); Uromyces viciae-fabae [Voegele 2006]
- Glycerol (no significant increase in alpha-helical content of invertase with 30% glycerol at optimal conditions, under pre-incubation at 80 degrees Celsius for 20 min 30% concentration increases alpha-helical content from 2-6% and tertiary structure is conserved under both conditions, increase of thermal denaturation temperature from 75 to 79, 82, 85, and 84 degrees Celsius with 10, 20, 30, and 40% glycerol, stability increase due to hydration); Cyberlindnera jadinii [Gangadhara 2008]
- urea (8 M urea at 20°C with a half-life of 74 min); Saccharum officinarum [Hussain 2009]

Crystal structure:
- 2.6 A crystal structure of cell-wall invertase 1 in complex with a protein inhibitor, cell-wall inhibitor of beta-fructosidase, from tobacco. The structure recognizes a small amino acid motif in the inhibitor that directly targets the invertase active site. The activity of INV1 and its interaction with inhibitor are strictly pH-dependent with a maximum at about pH 4.5. At this pH, isothermal titration calorimetry reveals that the inhibitor tightly binds its target with nanomolar affinity. Cell wall inhibitor of beta-fructosidase competes with sucrose for the same binding site; Arabidopsis thaliana [Hothorn 2010]
- apo form of beta-fructofuranosidase and its complex with fructose, both to 1.8 A resolution. Enzyme consists of the N-terminal five-blade beta-propeller domain that includes the catalytic site, as well as the beta-sandwich C-terminal domain. The active site is located at the bottom of the axial funnel created by the interblade loops and the loops between beta-strand 2-3 of each blade. The protein has a 35-residue elongation of the N-terminus containing a fiveturn alpha-helix, which distinguishes it from the other known members of the GH32 family; Bifidobacterium longum [Bujacz 2011]
- both native and SeMet-substituted InvB are concentrated to 5-10 mg/ml by ultrafiltration for crystallization. Crystals are grown at 16°C using the hanging drop vapor diffusion method; Nostoc sp. PCC 7120 = FACHB-418 [Xie 2018]
- hanging drop vapour diffusion method using 22.5-28% PEG 8000 or 25% PEG 4000 as a precipitant in 0.1 M cacodylate pH 6.5 and 0.1 M zinc acetate; Arabidopsis thaliana [Lammens 2008]
- hanging drop vapour diffusion method, in complex with cell-wall inhibitor of beta-fructosidase, at pH 7.0 with sodium formate as precipitant, with PEG 4000, NaI at pH 7.5-9.5 or with PEG 4000 and Li2SO4 at pH 4.6 and 5.0, respectively; Nicotiana tabacum [Hothorn 2006]
- partial proteolysis and multiple sequence alignment indicate that both N and C termini are somewhat unstructured. Thus, we overexpressed and purified a truncated version of InvA (residues Lys9-Thr460) and successfully optimized its crystal co-crystallized with 200 mM fructose, the 2.11 A SeMet-substituted crystal of which was used for structure determination. In the sucrose-complexed structure (InvA-Suc), which has a space group of C2221, each asymmetric unit contains three molecules of InvA; Nostoc sp. PCC 7120 = FACHB-418 [Xie 2016]
- purified recombinant His-tagged wild-type and selenomethionine-labeled enzyme, vapour diffusion method, 11 mg/ml wild-type enzyme in 15% PEG 1000, 150 mM Li2SO4, and 100 mM sodium citrate, pH 4.2, 3 days, 20°C, conditions for the selenomethionine-labeled enzyme: 8 mg/ml protein in 17% PEG 1000, 50 mM Li2SO4, 1% isopropanol, and 100 mM sodium citrate, pH 4.2, X-ray diffraction structure determination and analysis at 2.0-2.2 A resolution; Thermotoga maritima [Alberto 2004]
- purified recombinant inactivated mutant enzyme E190D in complex with substrate raffinose, hanging drop vapour diffusion method, 11 mg/ml protein in 15-17% PEG 1000, 150 mM Li2SO4, and 100 mM sodium citrate, pH 4.2, soaking of crystals in 5 mM substrate solution, flash freezing at -173°C, X-ray diffraction structure determination and analysis at a.87 A resolution, structure modelling, no successful crystal structure analysis with crystals of wild-type enzyme and mutant E190A built by the same method; Thermotoga maritima [Alberto 2006]
- sitting drop vapor diffusion method, using 3% (w/v) PEG 3350, 5% (w/v) 2-methyl-2,4-pentanediol, 0.6 M magnesium formate, 1 mM tris(2-carboxyethyl)phosphine, 0.33 M guanidinium chloride, and 0.1 Bis-Tris (pH 6.5); Saccharomyces cerevisiae [Sainz-Polo 2013]
- space group P212121; Schwanniomyces occidentalis [Polo 2009]
- three-dimensional structure of invertase at 2.9 A resolution and its complex with fructose at 1.9 A resolution. The monomer presents a bimodular arrangement common to other GH32 enzymes, with an N-terminal 5fold beta-propeller catalytic domain and a C-terminal alpha-sandwich domain. Structure displays an unique active site cleft shaped by both subunits. Medium size and long substrates are recognized by residues from both subunits; Schwanniomyces occidentalis [Alvaro-Benito 2010]

Cloning:
- 48 h in Nicotiana benthamiana leaves infiltrated by Agrobacterium tumefaciens C58C1 with entry vector pDONR(TM)Zeo and destination vector pMDC32; Cichorium intybus [Kusch 2009]
- CIN1, functional expression of the enzyme in roots of Arabidopsis thaliana under control of the root-specific pyk10 promoter; Oxybasis rubra [von Schweinichen 2005]
- CIN12 is inserted into the expression vector pET_ZZ_1a, transformed into Escherichia coli BL21 DE3 and overexpressed; Populus tremula x Populus tremuloides [Rende 2017]
- cloned into a pET29a-derived vector with an N-terminal His6 tag. Likewise, the truncated InvB covering residues Thr9-Ser457 is constructed for crystallization. Both the wild-type and mutant proteins are overexpressed in Escherichia coli strain BL21(DE3). Selenomethionine (SeMet)-substituted full-length and truncated InvB are overexpressed in Escherichia coli B834 (DE3); Nostoc sp. PCC 7120 = FACHB-418 [Xie 2018]
- DNA and amino acid sequence determination, expression of His-tagged wild-type and selenomethionine-labeled enzyme in Escherichia coli strain BL21(DE3); Thermotoga maritima [Alberto 2004]
- DNA and amino acid sequence determination, map-based cloning of soluble isozyme; Solanum lycopersicum [Roitsch 2004]
- Escherichia coli BL21 (DE3) with invbpetK plasmid, 37°C, 2TY medium; Zymomonas mobilis [Chaouachi 2008]
- expressed in Arabidopsis thaliana; Gossypium hirsutum [Ni 2012]
- expressed in Escherichia coli and in an invertase-negative strain of Saccharomyces cerevisiae; Aspergillus niger [Goosen 2007]
- expressed in Escherichia coli BL21(DE3) cells; Arabidopsis thaliana [Gao 2014]
- expressed in Escherichia coli DH5alpha cells; Solanum tuberosum [Kumari 2013]
- expressed in Escherichia coli Rosetta 2 cells; Saccharomyces cerevisiae [Sainz-Polo 2013]
- expressed in Escherichia coli Top10 cells; Eremothecium gossypii [Aguiar 2014]
- expressed in Escherichia coli XL1-Blue cells; uncultured bacterium [Du 2013]
- expressed in methylotrophic yeast Pichia pastoris; Elsholtzia haichowensis [Liu 2015]
- expressed in Nicotiana tabacum and Medicago truncatula roots; Saccharomyces cerevisiae [Schaarschmidt 2007]
- expressed in Pichia pastoris; Agave tequilana, Solanum lycopersicum [Cortes-Romero 2012, Tauzin 2014]
- expressed in Saccharomyces cerevisiae and Pichia pastoris; Uromyces viciae-fabae [Voegele 2006]
- expressed in Solanum tuberosum cultivar Desiree; Saccharomyces cerevisiae [Deryabin 2014]
- expression in Escherichia coli; Thermotoga maritima, Solanum lycopersicum, Bifidobacterium adolescentis, Bifidobacterium longum, uncultured bacterium, Bacillus licheniformis [Liebl 1998, Westphal 2003, Omori 2010, Bujacz 2011, Du 2010, Mera 2019]
- expression in Escherichia coli BL21 (DE3); Bombyx mori [Guo 2018]
- expression in Escherichia coli BL21 (DE3), cloning in Escherichia coli DH5alpha, plasmid pET30 (Ek/LIC), 37 degrees Celsius, LB and 2TY medium; Zymomonas mobilis [Vallejo-Becerra 2008]
- expression in Hansenula polymorpha and Pichia pastoris; Saccharomyces cerevisiae [Acosta 2000]
- expression in Pichia pastoris; Oryza sativa, Ipomoea batatas [Fu 2003, Huang 2003]
- expression in Pichia pastoris under the control of the strong AOX1 promoter. The expression levels of INVA(AOX1) (1660 U/mg) and INVB(AOX1) (1993 U/mg) in Pichia pastoris are 9- and 7-fold higher than the expression levels observed for the native INVA and INVB proteins in Zymomonas mobilis. Glycosylation of INVA(AOX1) and INVB(AOX1) plays an important role in their thermal stability, catalytic efficiency, and tolerance to sucrose; Zymomonas mobilis [Perez de los Santos 2016]
- expression in Pichia pastoris X-33 and Escherichia coli; Saccharomyces cerevisiae [Sun 2016]
- expression in Saccharomyces cerevisiae; Schwanniomyces occidentalis [Polo 2009]
- expression in Schizosaccharomyces pombe; Saccharomyces cerevisiae [Zarate 1996]
- expression of a LIN6 promoter-beta glucuronidase reporter gene fusion in tobacco; Solanum lycopersicum [Proels 2009]
- expression of cell wall-bound isozyme Cin1 in transgenic tobacco plants leads to delayed senescence with the recombinant enzyme substituting cytokinin in function; Oxybasis rubra [Roitsch 2004]
- expression of His-tagged wild-type enzyme and mutants E190A and E190D in Escherichia coli strain BL21(DE3); Thermotoga maritima [Alberto 2006]
- expression of the enzyme in Vicia narbonensis maturing embryos; Saccharomyces cerevisiae [Roitsch 2004]
- gene cscA, genetic organization, DNA and amino acid sequence determination and analysis, expression in Escherichia coli strain XL1-Blue and as soluble, His-tagged enzyme in strain BL21(DE3); Bifidobacterium animalis subsp. lactis [Janer 2004]
- gene Ivr2, expression analysis in response to waterstress, abscisic acid, glucose and polyethylene glycol in leaves and roots, overview; Zea mays [Trouverie 2004]
- gene lbbetafruct2, DNA and amino acid sequence determination and analysis, expression of the His-tagged soluble, vacuolar isozyme in Pichia pastoris; Ipomoea batatas [Wang 2005]
- gene lbbetafruct3, DNA and amino acid sequence determination and analysis, expression of the His-tagged soluble, vacuolar isozyme in Pichia pastoris; Ipomoea batatas [Wang 2005]
- genes from the Cu-tolerant population (EhCvINV) and non-tolerant population (EhNvINV) are heterologously expressed in Pichia pastoris; Elsholtzia haichowensis [Xu 2015]
- heterologous overexpression in both Escherichia coli and Leishmania tarentolae; Leishmania major [Belaz 2015]
- isolation and characterization of an invertase and its repressor genes; Schizosaccharomyces pombe [Tanaka 1998]
- isozyme betafruct1, DNA and amino acid sequence determination and analysis, phylogenetic analysis, very poor expression of His-tagged isozyme betafruct1 in Pichia pastoris strain YIT1; Bambusa oldhamii [Hsieh 2006]
- isozyme betafruct2, DNA and amino acid sequence determination and analysis, phylogenetic analysis, expression of His-tagged isozyme betafruct2 in Pichia pastoris strain YIT2; Bambusa oldhamii [Hsieh 2006]
- isozyme betafruct3, DNA and amino acid sequence determination and analysis, phylogenetic analysis, expression of His-tagged isozyme betafruct3 in Pichia pastoris strain YIT3; Bambusa oldhamii [Hsieh 2006]
- isozymes SAI and CWI, DNA and amino acid sequence determinations and analysis; Malus domestica [Pan 2005a]
- Lin8 400 bp fragment inserted into plant transformation vector pK7GWIWG2(II), transformed into tomato plants via Agrobacterium tumefaciens-mediated gene transfer; Solanum lycopersicum [Kocal 2008]
- mutant gene amplification with phage P1-derived artificial chromosome clone P0451A10 for sequencing; Oryza sativa [Jia 2008]
- mutants are expressed in Pichia pastoris; Arabidopsis thaliana [Lammens 2008]
- overexpression as truncated cytosolic protein in Escherichia coli; Lacticaseibacillus paracasei [Martel 2010]
- overexpression of a truncated version of InvA (residues Lys9-Thr460); Nostoc sp. PCC 7120 = FACHB-418 [Xie 2016]
- Pichia pastoris with vector pPICZalphaC; Allium cepa [Altenbach 2009]
- Pichia pastoris X-33, His-6-tagged recombinant wild-type and mutant cDNA in plasmid pBolT3 in expression vector pPICZalphaB, 30°C, buffered glycerol-complex medium, pH 6.0; Bambusa oldhamii [Chen 2009]
- S. cervisiae SEY 2101 transformed with pVT103-L plasmid containing invertase fragment; Phaffia rhodozyma [Linde 2009]
- sequence analysis; Oryza sativa [Wang 2008]

References:
[Goldstein 1975] Goldstein, A.; Lampen, J.O. beta-D-Fructofuranoside fructohydrolase from yeast (1975), Methods Enzymol., 42C, 504-511.
[Babczinski 1980] Babczinski, P. Partial purification, characterization and localization of the membrane-associated invertase of yeast (1980), Biochim. Biophys. Acta, 614, 121-133.
[Nakagawa 1975] Nakagawa, H.; Arao, T.; Matsuzawa, T.; Ito, S.; Ogura, N.; Takehana, H. Comparison of the properties of tomato beta-fructofuranosidase embedded within a polyacrylamide gel and adsorbed on CM-cellulose (1975), Agric. Biol. Chem., 39, 1-5.
[Faye 1981] Faye, L.; Berjonneau, C.; Rollin, P. Studies on beta-fructosidase from radish seedlings. I. Purification and partial characterization (1981), Plant Sci. Lett., 22, 77-87.
[Shiomi 1988b] Shiomi, T.; Tohyama, M.; Satoh, M.; Miya, M.; Imai, K. Properties of invertase immobilized on the poly(ethylene-co-vinyl alcohol) hollow fiber membrane (1988), Biotechnol. Bioeng., 32, 664-668.
[Pressey 1980] Pressey, R.; Avants, J.K. Invertases in oat seedlings (1980), Plant Physiol., 65, 135-140.
[Liebl 1998] Liebl, W.; Brem, D.; Gotschlich, A. Analysis of the gene for beta-fructosidase (invertase, inulinase) of the hyperthermophilic bacterium Thermotoga maritima, and characterization of the enzyme expressed in Escherichia coli (1998), Appl. Microbiol. Biotechnol., 50, 55-64.
[Lee 1996] Lee, H.S.; Sturm, A. Purification and characterization of neutral and alkaline invertase from carrot (1996), Plant Physiol., 112, 1513-1522.
[Hayashi 1992] Hayashi, S.; Shimokawa, Y.; Tubouchi, M.; Takasaki, Y.; Imada, K. Properties of the deglycosylated beta-fructofuranosidase P-2 from Aureobasidium sp. ATCC 20524 (1992), J. Ind. Microbiol., 10, 191-194.
[Tanaka 1998] Tanaka, N.; Ohuchi, N.; Mukai, Y.; Osaka, Y.; Ohtani, Y.; Tabuchi, M.; Bhuiyan, M.S.A.; Fukui, H.; Harashima, S.; Takegawa, K. Isolation and characterization of an invertase and its repressor genes from Schizosaccharomyces pombe (1998), Biochem. Biophys. Res. Commun., 245, 246-253.
[Zarate 1996] Zarate, V.; Belda, F. Characterization of the heterologous invertase produced by Schizosaccharomyces cerevisiae (1996), J. Appl. Bacteriol., 80, 45-52.
[Asthir 1997] Asthir, B.; Singh, R. Purification and characterization of neutral invertase from chickpea nodules (1997), Indian J. Biochem. Biophys., 24, 529-534.
[Hradil 1981b] Hradil, J.; Svec, F. Inversion of sucrose in a continuous process with beta-D-fructofuranosidase (invertase) immobilized on bead DEAHP-cellulose (1981), Enzyme Microb. Technol., 3, 336-340.
[Acosta 2000] Acosta, N.; Beldarrain, A.; Rodriguez, L.; Alonso, Y. Characterization of recombinant invertase expressed in methylotrophic yeasts (2000), Biotechnol. Appl. Biochem., 32, 179-187.
[Belcarz 2002b] Belcarz, A.; Ginalska, G.; Lobarzewski, J. Immobilized, thermostable S- and F-forms of the extracellular invertase from Candida utilis can hydrolyse sucrose up to 100°C (2002), Biotechnol. Lett., 24, 1993-1998.
[Fu 2003] Fu, R.H.; Wang, Y.L.; Sung, H.Y. Cloning, characterization and functional expression of a new beta-D-fructofuranosidase (Osbetafruct2) cDNA from Oryza sativa (2003), Biotechnol. Lett., 25, 455-459.
[Westphal 2003] Westphal, S.; Kolarich, D.; Foetisch, K.; Lauer, I.; Altmann, F.; Conti, A.; Crespo, J.F.; Rodriguez, J.; Enrique, E.; Vieths, S.; Scheurer, S. Molecular characterization and allergenic activity of Lyc e 2 (beta-fructofuranosidase), a glycosylated allergen of tomato (2003), Eur. J. Biochem., 270, 1327-1337.
[Huang 2003] Huang, W.C.; Wang, A.Y.; Wang, L.T.; Sung, H.Y. Expression and characterization of sweet potato invertase in Pichia pastoris (2003), J. Agric. Food Chem., 51, 1494-1499.
[Hashizume 2003] Hashizume, H.; Tanase, K.; Shiratake, K.; Mori, H.; Yamaki, S. Purification and characterization of two soluble acid invertase isozymes from Japanese pear fruit (2003), Phytochemistry, 63, 125-129.
[Alberto 2006] Alberto, F.; Jordi, E.; Henrissat, B.; Czjzek, M. Crystal structure of inactivated Thermotoga maritima invertase in complex with the trisaccharide substrate raffinose (2006), Biochem. J., 395, 457-462.
[Sanjay 2005] Sanjay, G.; Sugunan, S. Enhanced pH and thermal stabilities of invertase immobilized on montmorillonite K-10 (2005), Food Chem., 94, 573-579.
[Benkeblia 2004] Benkeblia, N.; Onodera, S.; Yoshihira, T.; Kosaka, S.; Shiomi, N. Effect of temperature on soluble invertase activity, and glucose, fructose and sucrose status of onion bulbs (Allium cepa) in store (2004), Int. J. Food Sci. Nutr., 55, 325-331.
[Wang 2005] Wang, L.T.; Wang, A.Y.; Hsieh, C.W.; Chen, C.Y.; Sung, H.Y. Vacuolar invertases in sweet potato: molecular cloning, characterization, and analysis of gene expression (2005), J. Agric. Food Chem., 53, 3672-3678.
[Hsieh 2006] Hsieh, C.W.; Liu, L.K.; Yeh, S.H.; Chen, C.F.; Lin, H.I.; Sung, H.Y.; Wang, A.Y. Molecular cloning and functional identification of invertase isozymes from green bamboo Bambusa oldhamii (2006), J. Agric. Food Chem., 54, 3101-3107.
[Alberto 2004] Alberto, F.; Bignon, C.; Sulzenbacher, G.; Henrissat, B.; Czjzek, M. The three-dimensional structure of invertase (beta-fructosidase) from Thermotoga maritima reveals a bimodular arrangement and an evolutionary relationship between retaining and inverting glycosidases (2004), J. Biol. Chem., 279, 18903-18910.
[Pan 2005a] Pan, Q.; Zou, K.; Peng, C.; Wang, X.; Zhang, D. Purification, biochemical and immunological characterization of acid invertases from apple fruit (2005), J. Integr. Plant Biol., 47, 50-59.
[von Schweinichen 2005] von Schweinichen, C.; Buettner, M. Expression of a plant cell wall invertase in roots of Arabidopsis leads to early flowering and an increase in whole plant biomass (2005), Plant Biol., 7, 469-475.
[Trouverie 2004] Trouverie, J.; Chateau-Joubert, S.; Thevenot, C.; Jacquemot, M.P.; Prioul, J.L. Regulation of vacuolar invertase by abscisic acid or glucose in leaves and roots from maize plantlets (2004), Planta, 219, 894-905.
[Janer 2004] Janer, C.; Rohr, L.M.; Pelaez, C.; Laloi, M.; Cleusix, V.; Requena, T.; Meile, L. Hydrolysis of oligofructoses by the recombinant beta-fructofuranosidase from Bifidobacterium lactis (2004), Syst. Appl. Microbiol., 27, 279-285.
[Roitsch 2004] Roitsch, T.; Gonzalez, M.C. Function and regulation of plant invertases: sweet sensations (2004), Trends Plant Sci., 9, 606-613.
[Hothorn 2006] Hothorn, M.; Scheffzek, K. Multiple crystal forms of the cell-wall invertase inhibitor from tobacco support high conformational rigidity over a broad pH range (2006), Acta Crystallogr. Sect. D, 62, 665-670.
[Goosen 2007] Goosen, C.; Yuan, X.L.; van Munster, J.M.; Ram, A.F.; van der Maarel, M.J.; Dijkhuizen, L. Molecular and biochemical characterization of a novel intracellular invertase from Aspergillus niger with transfructosylating activity (2007), Eukaryot. Cell, 6, 674-681.
[Lammens 2008] Lammens, W.; Le Roy, K.; Van Laere, A.; Rabijns, A.; Van den Ende, W. Crystal structures of Arabidopsis thaliana cell-wall invertase mutants in complex with sucrose (2008), J. Mol. Biol., 377, 378-385.
[Voegele 2006] Voegele, R.T.; Wirsel, S.; Moell, U.; Lechner, M.; Mendgen, K. Cloning and characterization of a novel invertase from the obligate biotroph Uromyces fabae and analysis of expression patterns of host and pathogen invertases in the course of infection (2006), Mol. Plant Microbe Interact., 19, 625-634.
[Schaarschmidt 2007] Schaarschmidt, S.; Gonzalez, M.C.; Roitsch, T.; Strack, D.; Sonnewald, U.; Hause, B. Regulation of arbuscular mycorrhization by carbon. The symbiotic interaction cannot be improved by increased carbon availability accomplished by root-specifically enhanced invertase activity (2007), Plant Physiol., 143, 1827-1840.
[Linde 2009] Linde, D.; Macias, I.; Fernandez-Arrojo, L.; Plou, F.J.; Jimenez, A.; Fernandez-Lobato, M. Molecular and biochemical characterization of a beta-fructofuranosidase from Xanthophyllomyces dendrorhous (2009), Appl. Environ. Microbiol., 75, 1065-1073.
[Chaouachi 2008] Chaouachi, M.; El Malki, R.; Berard, A.; Romaniuk, M.; Laval, V.; Brunel, D.; Bertheau, Y. Development of a real-time PCR method for the differential detection and quantification of four solanaceae in GMO analysis: potato (Solanum tuberosum), tomato (Solanum lycopersicum), eggplant (Solanum melongena), and pepper (Capsicum annuum) (2008), J. Agric. Food Chem., 56, 1818-1828.
[Vallejo-Becerra 2008] Vallejo-Becerra, V.; Vasquez-Bahena, J.M.; Santiago-Hernandez, J.A.; Hidalgo-Lara, M.E. Immobilization of the recombinant invertase INVB from Zymomonas mobilis on Nylon-6 (2008), J. Ind. Microbiol. Biotechnol., 35, 1289-1295.
[Wang 2008] Wang, Y.Q.; Wei, X.L.; Xu, H.L.; Chai, C.L.; Meng, K.; Zhai, H.L.; Sun, A.J.; Peng, Y.G.; Wu, B.; Xiao, G.F.; Zhu, Z. Cell-wall invertases from rice are differentially expressed in Caryopsis during the grain filling stage (2008), J. Integr. Plant Biol., 50, 466-474.
[Kusch 2009] Kusch, U.; Harms, K.; Rausch, T.; Greiner, S. Inhibitors of plant invertases do not affect the structurally related enzymes of fructan metabolism (2009), New Phytol., 181, 601-612.
[Chen 2009] Chen, T.H.; Huang, Y.C.; Yang, C.S.; Yang, C.C.; Wang, A.Y.; Sung, H.Y. Insights into the catalytic properties of bamboo vacuolar invertase through mutational analysis of active site residues (2009), Phytochemistry, 70, 25-31.
[Altenbach 2009] Altenbach, D.; Rudino-Pinera, E.; Olvera, C.; Boller, T.; Wiemken, A.; Ritsema, T. An acceptor-substrate binding site determining glycosyl transfer emerges from mutant analysis of a plant vacuolar invertase and a fructosyltransferase (2009), Plant Mol. Biol., 69, 47-56.
[Hussain 2009] Hussain, A.; Rashid, M.H.; Perveen, R.; Ashraf, M. Purification, kinetic and thermodynamic characterization of soluble acid invertase from sugarcane (Saccharum officinarum L.) (2009), Plant Physiol. Biochem., 47, 188-194.
[Kocal 2008] Kocal, N.; Sonnewald, U.; Sonnewald, S. Cell wall-bound invertase limits sucrose export and is involved in symptom development and inhibition of photosynthesis during compatible interaction between tomato and Xanthomonas campestris pv vesicatoria (2008), Plant Physiol., 148, 1523-1536.
[Jia 2008] Jia, L.; Zhang, B.; Mao, C.; Li, J.; Wu, Y.; Wu, P.; Wu, Z. OsCYT-INV1 for alkaline/neutral invertase is involved in root cell development and reproductivity in rice (Oryza sativa L.) (2008), Planta, 228, 51-59.
[Szarka 2008] Szarka, A.; Horemans, N.; Passarella, S.; Tarcsay, A.; Orsi, F.; Salgo, A.; Banhegyi, G. Demonstration of an intramitochondrial invertase activity and the corresponding sugar transporters of the inner mitochondrial membrane in Jerusalem artichoke (Helianthus tuberosus L.) tubers (2008), Planta, 228, 765-775.
[Gangadhara 2008] Gangadhara, A.R.; Ramesh Kumar, P.; Prakash, V. Influence of polyols on the stability and kinetic parameters of invertase from Candida utilis: correlation with the conformational stability and activity (2008), Protein J., 27, 440-449.
[Polo 2009] Polo, A.; Alvaro-Benito, M.; Fernandez-Lobato, M.; Sanz-Aparicio, J. Crystallization and preliminary X-ray diffraction analysis of the fructofuranosidase from Schwanniomyces occidentalis (2009), Acta Crystallogr. Sect. F, 65, 1162-1165.
[Omori 2010] Omori, T.; Ueno, K.; Muramatsu, K.; Kikuchi, M.; Onodera, S.; Shiomi, N. Characterization of recombinant beta-fructofuranosidase from Bifidobacterium adolescentis G1 (2010), Chem. Cent. J., 4, 09.
[Alvaro-Benito 2010] Alvaro-Benito, M.; Polo, A.; Gonzalez, B.; Fernandez-Lobato, M.; Sanz-Aparicio, J. Structural and kinetic analysis of Schwanniomyces occidentalis invertase reveals a new oligomerization pattern and the role of its supplementary domain in substrate binding (2010), J. Biol. Chem., 285, 13930-13941.
[Proels 2009] Proels, R.K.; Roitsch, T. Extracellular invertase LIN6 of tomato: a pivotal enzyme for integration of metabolic, hormonal, and stress signals is regulated by a diurnal rhythm (2009), J. Exp. Bot., 60, 1555-1567.
[Martel 2010] Martel, C.M.; Warrilow, A.G.; Jackson, C.J.; Mullins, J.G.; Togawa, R.C.; Parker, J.E.; Morris, M.S.; Donnison, I.S.; Kelly, D.E.; Kelly, S.L. Expression, purification and use of the soluble domain of Lactobacillus paracasei beta-fructosidase to optimise production of bioethanol from grass fructans (2010), Biores. Technol., 101, 4395-4402.
[Bujacz 2011] Bujacz, A.; Jedrzejczak-Krzepkowska, M.; Bielecki, S.; Redzynia, I.; Bujacz, G. Crystal structures of the apo form of beta-fructofuranosidase from Bifidobacterium longum and its complex with fructose (2011), FEBS J., 278, 1728-1744.
[Hothorn 2010] Hothorn, M.; Van den Ende, W.; Lammens, W.; Rybin, V.; Scheffzek, K. Structural insights into the pH-controlled targeting of plant cell-wall invertase by a specific inhibitor protein (2010), Proc. Natl. Acad. Sci. USA, 107, 17427-17432.
[Du 2010] Du, L.; Pang, H.; Hu, Y.; Wei, Y.; Huang, R. Expression and characterization in E. coli of a neutral invertase from a metagenomic library (2010), World J. Microbiol. Biotechnol., 26, 419-428.
[Cortes-Romero 2012] Cortes-Romero, C.; Martinez-Hernandez, A.; Mellado-Mojica, E.; Lopez, M.G.; Simpson, J. Molecular and functional characterization of novel fructosyltransferases and invertases from Agave tequilana (2012), PLoS ONE, 7, e35878.
[Ni 2012] Ni, D. Role of vacuolar invertase in regulating Arabidopsis stomatal opening (2012), Acta Physiol. Plant., 34, 2449-2452.
[Kumari 2013] Kumari, V.; Das, N. Vacuolar invertases in potato (Solanum tuberosum L.): Molecular cloning, characterization, sequence comparison, and analysis of gene expression in the cultivars (2013), Acta Physiol. Plant., 35, 2055-2068.
[Tauzin 2014] Tauzin, A.S.; Sulzenbacher, G.; Lafond, M.; Desseaux, V.; Reca, I.B.; Perrier, J.; Bellincampi, D.; Fourquet, P.; Leveque, C.; Giardina, T. Functional characterization of a vacuolar invertase from Solanum lycopersicum: post-translational regulation by N-glycosylation and a proteinaceous inhibitor (2014), Biochimie, 101, 39-49.
[Deryabin 2014] Deryabin, A.; Berdichevets, I.; Burakhanova, E.; Trunova, T. Characteristics of extracellular invertase of Saccharomyces cerevisiae in heterologous expression of the suc2 gene in Solanum tuberosum plants (2014), Biol. Bull., 41, 24-30.
[Sainz-Polo 2013] Sainz-Polo, M.A.; Ramirez-Escudero, M.; Lafraya, A.; Gonzalez, B.; Marin-Navarro, J.; Polaina, J.; Sanz-Aparicio, J. Three-dimensional structure of Saccharomyces invertase: role of a non-catalytic domain in oligomerization and substrate specificity (2013), J. Biol. Chem., 288, 9755-9766.
[Aguiar 2014] Aguiar, T.Q.; Dinis, C.; Magalhaes, F.; Oliveira, C.; Wiebe, M.G.; Penttilae, M.; Domingues, L. Molecular and functional characterization of an invertase secreted by Ashbya gossypii (2014), Mol. Biotechnol., 56, 524-534.
[Gao 2014] Gao, J.; van Kleeff, P.J.; Oecking, C.; Li, K.W.; Erban, A.; Kopka, J.; Hincha, D.K.; de Boer, A.H. Light modulated activity of root alkaline/neutral invertase involves the interaction with 14-3-3 proteins (2014), Plant J., 80, 785-796.
[Du 2013] Du, L.; Pang, H.; Wang, Z.; Lu, J.; Wei, Y.; Huang, R. Characterization of an invertase with pH tolerance and truncation of its N-terminal to shift optimum activity toward neutral pH (2013), PLoS ONE, 8, e62306.
[Mera 2019] Mera, A.; de Lima, M.Z.T.; Bernardes, A.; Garcia, W.; Muniz, J.R.C. Low-resolution structure, oligomerization and its role on the enzymatic activity of a sucrose-6-phosphate hydrolase from Bacillus licheniformis (2019), Amino Acids, 51, 599-610 .
[Liu 2015] Liu, C.; Xu, Z.; Cai, S.; Zhang, L.; Xiong, Z. cDNA cloning, heterologous expression and characterization of a cell wall invertase from copper tolerant population of Elsholtzia haichowensis (2015), Biologia, 70, 1063-1069 .
[Belaz 2015] Belaz, S.; Rattier, T.; Lafite, P.; Moreau, P.; Routier, F.H.; Robert-Gangneux, F.; Gangneux, J.P.; Daniellou, R. Identification, biochemical characterization, and in-vivo expression of the intracellular invertase BfrA from the pathogenic parasite Leishmania major (2015), Carbohydr. Res., 415, 31-38 .
[Perez de los Santos 2016] Perez de los Santos, A.I.; Cayetano-Cruz, M.; Gutierrez-Anton, M.; Santiago-Hernandez, A.; Plascencia-Espinosa, M.; Farres, A.; Hidalgo-Lara, M.E. Improvement of catalytical properties of two invertases highly tolerant to sucrose after expression in Pichia pastoris. Effect of glycosylation on enzyme properties (2016), Enzyme Microb. Technol., 83, 48-56 .
[Xie 2018] Xie, J.; Hu, H.X.; Cai, K.; Xia, L.Y.; Yang, F.; Jiang, Y.L.; Chen, Y.; Zhou, C.Z. Structural and enzymatic analyses of Anabaena heterocyst-specific alkaline invertase InvB (2018), FEBS Lett., 592, 1589-1601 .
[Li 2017a] Li, R.; Wang, Y.; Ling, J.; Liao, X. Effects of high pressure processing on activity and structure of soluble acid invertase in mango pulp, crude extract, purified form and model systems (2017), Food Chem., 231, 96-104 .
[Li 2018] Li, R.; Hou, Z.; Zou, H.; Wang, Y.; Liao, X. Inactivation kinetics, structural, and morphological modification of mango soluble acid invertase by high pressure processing combined with mild temperatures (2018), Food Res. Int., 105, 845-852 .
[Guo 2018] Guo, P.C.; Wang, Q.; Wang, Z.; Dong, Z.; He, H.; Zhao, P. Biochemical characterization and functional analysis of invertase Bmsuc1 from silkworm, Bombyx mori (2018), Int. J. Biol. Macromol., 107, 2334-2341 .
[Sun 2016] Sun, Z.; Du, Y.; Yang, F.; Wang, X.; Wang, Y.; Li, H.; Li, R.; Tang, W.; Li, X. Identification of an active-site residue in invertase SUC2 by mass spectrometry-based proteomics and site-directed mutagenesis (2016), Int. J. Mass Spectrom., 409, 9-15 .
[Xie 2016] Xie, J.; Cai, K.; Hu, H.X.; Jiang, Y.L.; Yang, F.; Hu, P.F.; Cao, D.D.; Li, W.F.; Chen, Y.; Zhou, C.Z. Structural analysis of the catalytic mechanism and substrate specificity of Anabaena akaline invertase InvA reveals a novel glucosidase (2016), J. Biol. Chem., 291, 25667-25677 .
[Rende 2017] Rende, U.; Wang, W.; Gandla, M.L.; Joensson, L.J.; Niittylae, T. Cytosolic invertase contributes to the supply of substrate for cellulose biosynthesis in developing wood (2017), New Phytol., 214, 796-807 .
[Xu 2015] Xu, Z.; Liu, C.; Cai, S.; Zhang, L.; Xiong, Z. Heterologous expression and comparative characterization of vacuolar invertases from Cu-tolerant and non-tolerant populations of Elsholtzia haichowensis (2015), Plant Cell Rep., 34, 1781-1790 .